MNXR154100: 6-methyl-3-hydroxy-heptanoyl-ACP hydro-lyase

Reaction: 6-methyl-3-hydroxy-heptanoyl-ACP (MNXM1091999) = 6-methyl-trans-hept-2-enoyl-ACP (MNXM1092005) + H2O (WATER)
Not balanced or not checked.
Compounds:
- 6-methyl-3-hydroxy-heptanoyl-ACP (MNXM1091999; biggM:6m3hhACP)
- 6-methyl-trans-hept-2-enoyl-ACP (MNXM1092005; biggM:6mth2eACP)
- H2O (WATER; mnx:WATER), H2O, charge 0, SMILES [H]O[H]

The same reaction in each source database:
- BiGG 6M3HHL (6-methyl-3-hydroxy-heptanoyl-ACP hydro-lyase): H2O H2O + 6-methyl-trans-hept-2-enoyl-ACP = 6-methyl-3-hydroxy-heptanoyl-ACP
